Estrogen signaling pathway
Bos taurus pathway, WikiPathways WP986
This pathway was inferred from Homo sapiens pathway WP712 with a 100.0% conversion rate.
Classified as: estrogen signaling pathway

Estrogen receptor refers to a group of receptors which are activated by the hormone 17-beta-estradiol (estrogen). Two types of estrogen receptor exist: ER which is a member of the nuclear hormone family of intracellular receptors and the estrogen G protein coupled receptor GPR30 (GPER), which is a G-protein coupled receptor. The main function of the estrogen receptor is as a DNA binding transcription factor which regulates gene expression. However the estrogen receptor also has additional functions independent of DNA binding.

Steps of the pathway (the order is not curated; it follows the arrows of the diagram):
1. Estradiol leads to GPER1
2. Estradiol leads to ESR1
3. Estradiol leads to Estradiol
4. ESR1 leads to PIK3CA
5. ESR1 leads to BRAF
6. PIK3CA leads to CHUK:IKBKB:IKBKG complex
7. PIK3CA leads to AKT1
8. CHUK:IKBKB:IKBKG complex leads to NFKB1
9. NFKB1 leads to NFKB1 (dashed line)
10. AKT1 inhibits BCL2
11. AKT1 leads to cell proliferation and progression MTOR signaling etc.
12. AKT1 leads to NFKB1
13. ESR1 leads to ESR1
14. BRAF leads to MAP2K1
15. MAP2K1 leads to MAPKs
16. Growth factors leads to ESR1
17. ESR1 leads to CHUK:IKBKB:IKBKG complex
18. GNAS leads to Cyclic AMP
19. Cyclic AMP leads to PRKACA
20. PRKACA inhibits BCL2
21. PRKACA leads to CREB1
22. CREB1 leads to CREB1 (dashed line)
23. GNGT1 leads to PIK3CA
24. MAPK9 -- MAPK1
25. MAPK9 leads to SP1
26. MAPK9 leads to JUN
27. MAPK1 leads to ELK1
28. MAPK14 leads to FOS
29. Gene expression (pS2, Complement 3 etc.) leads to Gene expression (pS2, Complement 3 etc.)
30. Gene expression (pS2, Complement 3 etc.) -- Gene expression (pS2, Complement 3 etc.)

Gene products (23): FOS, SP1, ESR1, ELK1, MAPK1, GPER1, JUN, PIK3CA, NFKB1, BCL2, GNGT1, GNB1, AKT1, CREB1, BRAF, MAPK9, GNAS, MAPK14, MAP2K1, PRKACA, CHUK, IKBKB, IKBKG

Small molecules: Estradiol (HMDB0000151), Growth factors (HMDB0000151), Cyclic AMP (HMDB0000058)

Diagram labels: IKK Complex; Genomic function of ER (Slow); Nucleus
References:
- Uemura N et al. (2006) TAK1 is a component of the Epstein-Barr virus LMP1 complex and is essential for activation of JNK but not of NF-kappaB. J Biol Chem. PMID 16446357
- Battaglia F et al. (2008) Hypoxia transcriptionally induces macrophage-inflammatory protein-3alpha/CCL-20 in primary human mononuclear phagocytes through nuclear factor (NF)-kappaB. J Leukoc Biol. PMID 18089854
- Song YJ et al. (2006) IL-1 receptor-associated kinase 1 is critical for latent membrane protein 1-induced p65/RelA serine 536 phosphorylation and NF-kappaB activation. Proc Natl Acad Sci U S A. PMID 16477006